1-Methyl-4-nitroimidazole (cpd16425) in ModelSEED biochemistry

formula C4H5N3O2, charge 0, mass 127.0; SMILES Cn1cnc([N+](=O)[O-])c1; InChIKey HSCOLDQJZRZQMV-UHFFFAOYSA-N

KEGG C16621

Formed in:
- 2 H+ + Azathioprine <=> Mercaptopurine + 1-Methyl-4-nitroimidazole (rxn11762)
- 2 H+ + Azathioprine <=> Thiopurine + 1-Methyl-4-nitroimidazole (rxn39889)